superpathway of heme and siroheme biosynthesis
Organism: Saccharomyces cerevisiae S288C
Type: Gene Ontology causal activity model

Activities:
1. 5-aminolevulinate synthase activity, enabled by HEM1 [GO_REF:0000123]
   hydron + succinyl-CoA(5-) + glycine zwitterion => carbon dioxide + 5-ammoniolevulinate + coenzyme A(4-) [GO_REF:0000123]
   occurs in: cytosol [GO_REF:0000123]
   part of: heme biosynthetic process [GO_REF:0000123]
   provides input for step 2 (HEM2 porphobilinogen synthase activity) [GO_REF:0000123]
2. porphobilinogen synthase activity, enabled by HEM2 [GO_REF:0000123]
   5-ammoniolevulinate => water + hydron + porphobilinogen(1-) [GO_REF:0000123]
   occurs in: cytosol [GO_REF:0000123]
   part of: heme biosynthetic process [GO_REF:0000123]
   provides input for step 3 (HEM3 hydroxymethylbilane synthase activity) [GO_REF:0000123]
3. hydroxymethylbilane synthase activity, enabled by HEM3 [GO_REF:0000123]
   water + porphobilinogen(1-) => ammonium + preuroporphyrinogen(8-) [GO_REF:0000123]
   occurs in: cytosol [GO_REF:0000123]
   part of: heme biosynthetic process [GO_REF:0000123]
   provides input for step 4 (HEM4 uroporphyrinogen-III synthase activity) [GO_REF:0000123]
4. uroporphyrinogen-III synthase activity, enabled by HEM4 [GO_REF:0000123]
   preuroporphyrinogen(8-) => water + uroporphyrinogen III(8-) [GO_REF:0000123]
   occurs in: cytosol [GO_REF:0000123]
   part of: heme biosynthetic process [GO_REF:0000123]
   provides input for step 9 (MET1 uroporphyrin-III C-methyltransferase activity) [GO_REF:0000123]; step 5 (HEM12 uroporphyrinogen decarboxylase activity) [GO_REF:0000123]
5. uroporphyrinogen decarboxylase activity, enabled by HEM12 [GO_REF:0000123]
   hydron + uroporphyrinogen III(8-) => carbon dioxide + coproporphyrinogen III(4-) [GO_REF:0000123]
   occurs in: cytosol [GO_REF:0000123]
   part of: heme biosynthetic process [GO_REF:0000123]
   provides input for step 6 (HEM13 coproporphyrinogen oxidase activity) [GO_REF:0000123]
6. coproporphyrinogen oxidase activity, enabled by HEM13 [GO_REF:0000123]
   hydron + dioxygen + coproporphyrinogen III(4-) => water + carbon dioxide + protoporphyrinogen(2-) [GO_REF:0000123]
   occurs in: cytosol [GO_REF:0000123]
   part of: heme biosynthetic process [GO_REF:0000123]
   provides input for step 7 (HEM14 protoporphyrinogen oxidase activity, oxygen as acceptor) [GO_REF:0000123]
7. protoporphyrinogen oxidase activity, oxygen as acceptor, enabled by HEM14 [GO_REF:0000123]
   dioxygen + protoporphyrinogen(2-) => hydrogen peroxide + protoporphyrin(2-) [GO_REF:0000123]
   occurs in: cytosol [GO_REF:0000123]
   part of: heme biosynthetic process [GO_REF:0000123]
   provides input for step 8 (HEM15 protoporphyrin ferrochelatase activity) [GO_REF:0000123]
8. protoporphyrin ferrochelatase activity, enabled by HEM15 [GO_REF:0000123]
   iron(2+) + protoporphyrin(2-) => hydron + ferroheme b [GO_REF:0000123]
   occurs in: cytosol [GO_REF:0000123]
   part of: heme biosynthetic process [GO_REF:0000123]
9. uroporphyrin-III C-methyltransferase activity, enabled by MET1 [GO_REF:0000123]
   uroporphyrinogen III(8-) + S-adenosyl-L-methionine zwitterion => hydron + S-adenosyl-L-homocysteine zwitterion + precorrin-2(7-) [GO_REF:0000123]
   occurs in: cytosol [GO_REF:0000123]
   part of: heme biosynthetic process [GO_REF:0000123]
   provides input for step 10 (MET8 precorrin-2 dehydrogenase activity) [GO_REF:0000123]
10. precorrin-2 dehydrogenase activity, enabled by MET8 [GO_REF:0000123]
   NAD(1-) + precorrin-2(7-) => hydron + NADH(2-) + sirohydrochlorin(8-) [GO_REF:0000123]
   occurs in: cytosol [GO_REF:0000123]
   part of: heme biosynthetic process [GO_REF:0000123]
   provides input for step 11 (MET8 sirohydrochlorin ferrochelatase activity) [GO_REF:0000123]
11. sirohydrochlorin ferrochelatase activity, enabled by MET8 [GO_REF:0000123]
   iron(2+) + sirohydrochlorin(8-) => hydron + siroheme(8-) [GO_REF:0000123]
   occurs in: cytosol [GO_REF:0000123]
   part of: heme biosynthetic process [GO_REF:0000123]

Gene products: HEM1, HEM12, HEM13, HEM14, HEM15, HEM2, HEM3, HEM4, MET1, MET8